EC 1.13.11.52: indoleamine 2,3-dioxygenase (BRENDA) (part 17 of 19)
Reaction: D-tryptophan + O2 = N-formyl-D-kynurenine

Protein in Xanthomonas campestris: kynA (Q8PDA8) [Forouhar 2007, Thackray 2008b, Chung 2010, Capece 2010]; studied in [Chauhan 2008, Thackray 2008a, Rafice 2009, Davydov 2010, Capece 2011]
Natural substrates and products in Xanthomonas campestris: L-tryptophan + O2 -> N-formyl-L-kynurenine [Chung 2010, Davydov 2010, Capece 2011]; D-tryptophan + O2 -> N-formyl-D-kynurenine (while L and D-tryptophan have similar affinities (Km values), the kcat is 10times lower for D-tryptophan) [Capece 2010]; L-tryptophan + O2 -> N-formyl-L-kynurenine (while L and D-tryptophan have similar affinities (Km values), the kcat is 10times lower for D-tryptophan) [Capece 2010]
Substrates and products in Xanthomonas campestris: 5-fluoro-DL-tryptophan + O2 -> ? [Forouhar 2007, Thackray 2008b]; 6-fluoro-DL-tryptophan + O2 -> ? [Forouhar 2007, Thackray 2008b]; L-Trp + O2 -> N-formyl-L-kynurenine [Forouhar 2007]; no activity with D-Trp and indolepropionic acid [Forouhar 2007]; L-tryptophan + O2 -> N-formylkynurenine [Chauhan 2008, Thackray 2008a, Rafice 2009, Thackray 2008b]; 5-methyl-DL-tryptophan + O2 -> ? [Thackray 2008b]; 6-methyl-DL-tryptophan + O2 -> ? [Thackray 2008b]
Cofactors in Xanthomonas campestris: heme [Forouhar 2007, Chauhan 2008, Thackray 2008a, Rafice 2009, Thackray 2008b, Davydov 2010, Capece 2011]
Metals and ions in Xanthomonas campestris: Fe2+ (heme-containing enzyme) [Capece 2011]
Inhibitors (-) in Xanthomonas campestris: O2 (inhibition of mutant forms H55A and H55S at high concentrations) [Thackray 2008b]
Ki in Xanthomonas campestris: 0.48 mM for O2 (H55S mutant enzyme) [Thackray 2008b]; 1.38 mM for O2 (H55A mutant enzyme) [Thackray 2008b]
KM in Xanthomonas campestris: 0.114 mM for L-Trp (25°C, pH 7.5, wild-type enzyme) [Forouhar 2007]; 100 mM for 5-fluoro-DL-tryptophan (25°C, pH 7.5, wild-type enzyme) [Forouhar 2007]; 119 mM for O2 (25°C, pH 7.5, wild-type enzyme) [Forouhar 2007]; 133 mM for L-Trp (25°C, pH 7.5, mutant enzyme H55A) [Forouhar 2007]; 186 mM for 6-fluoro-DL-tryptophan (25°C, pH 7.5, wild-type enzyme) [Forouhar 2007]; 0.114 mM for L-tryptophan [Rafice 2009]; 0.1 mM for 5-fluoro-DL-tryptophan (O2 not present at a saturating level) [Thackray 2008b]; 0.114 mM for L-tryptophan (O2 not present at a saturating level) [Thackray 2008b]; 0.119 mM for O2 [Thackray 2008b]; 0.133 mM for L-tryptophan (H55A mutant enzyme, O2 not present at a saturating level) [Thackray 2008b]; 0.183 mM for 5-fluoro-DL-tryptophan (H55S mutant enzyme, O2 not present at a saturating level) [Thackray 2008b]; 0.186 mM for 6-fluoro-DL-tryptophan (O2 not present at a saturating level) [Thackray 2008b]; 0.194 mM for 5-fluoro-DL-tryptophan (H55A mutant enzyme, O2 not present at a saturating level) [Thackray 2008b]; 0.195 mM for 6-fluoro-DL-tryptophan (H55A mutant enzyme, O2 not present at a saturating level) [Thackray 2008b]; 0.197 mM for L-tryptophan (H55S mutant enzyme, O2 not present at a saturating level) [Thackray 2008b]; 0.357 mM for 5-methyl-DL-tryptophan (O2 not present at a saturating level) [Thackray 2008b]; 0.386 mM for 6-methyl-DL-tryptophan (H55A mutant enzyme, O2 not present at a saturating level) [Thackray 2008b]; 0.395 mM for 5-methyl-DL-tryptophan (H55A mutant enzyme, O2 not present at a saturating level) [Thackray 2008b]; 0.546 mM for 6-fluoro-DL-tryptophan (H55S mutant enzyme, O2 not present at a saturating level) [Thackray 2008b]; 0.975 mM for 6-methyl-DL-tryptophan (O2 not present at a saturating level) [Thackray 2008b]; 1.302 mM for 5-methyl-DL-tryptophan (H55S mutant enzyme) [Thackray 2008b]; 1.98 mM for 6-methyl-DL-tryptophan (H55S mutant enzyme, O2 not present at a saturating level) [Thackray 2008b]; 45.7 mM for O2 (H55A mutant enzyme) [Thackray 2008b]; 99 mM for O2 (H55S mutant enzyme) [Thackray 2008b]; 0.114 mM for L-tryptophan (pH and temperature not specified in the publication) [Capece 2010]; 16 mM for D-tryptophan (pH and temperature not specified in the publication) [Capece 2010]
kcat in Xanthomonas campestris: 2.4 s-1 for 5-fluoro-DL-tryptophan (25°C, pH 7.5, wild-type enzyme) [Forouhar 2007]; 2.86 s-1 for L-Trp (25°C, pH 7.5, mutant enzyme H55A) [Forouhar 2007]; 3-6 s-1 for L-Trp (25°C, pH 7.5, mutant enzyme H55A) [Forouhar 2007]; 19.5 s-1 for L-Trp (25°C, pH 7.5, wild-type enzyme) [Forouhar 2007]; 35.4 s-1 for O2 (25°C, pH 7.5, wild-type enzyme) [Forouhar 2007]; 37.3 s-1 for 6-fluoro-DL-tryptophan (25°C, pH 7.5, wild-type enzyme) [Forouhar 2007]; 0.4 s-1 for 5-methyl-DL-tryptophan (H55A mutant enzyme, O2 not present at a saturating level) [Thackray 2008b]; 0.68 s-1 for 5-fluoro-DL-tryptophan (H55A mutant enzyme, O2 not present at a saturating level) [Thackray 2008b]; 0.8 s-1 for 5-fluoro-DL-tryptophan (H55S mutant enzyme, O2 not present at a saturating level) [Thackray 2008b]; 1.45 s-1 for 5-methyl-DL-tryptophan (H55S mutant enzyme, O2 not present at a saturating level) [Thackray 2008b]; 1.65 s-1 for 6-methyl-DL-tryptophan (H55A mutant enzyme, O2 not present at a saturating level) [Thackray 2008b]; 2.4 s-1 for 5-fluoro-DL-tryptophan (O2 not present at a saturating level) [Thackray 2008b]; 2.6 s-1 for L-tryptophan (H55S mutant enzyme, O2 not present at a saturating level) [Thackray 2008b]; 2.86 s-1 for L-tryptophan (H55A mutant enzyme, O2 not present at a saturating level) [Thackray 2008b]; 3.59 s-1 for 5-methyl-DL-tryptophan (O2 not present at a saturating level) [Thackray 2008b]; 3.78 s-1 for 6-fluoro-DL-tryptophan (H55A mutant enzyme, O2 not present at a saturating level) [Thackray 2008b]; 3.8 s-1 for 6-fluoro-DL-tryptophan (H55S mutant enzyme, O2 not present at a saturating level) [Thackray 2008b]; 3.86 s-1 for L-tryptophan (H55A mutant enzyme) [Thackray 2008b]; 4.66 s-1 for 6-methyl-DL-tryptophan (H55S mutant enzyme, O2 not present at a saturating level) [Thackray 2008b]; 7.88 s-1 for L-tryptophan (H55S mutant enzyme) [Thackray 2008b]; 19.5 s-1 for L-tryptophan (O2 not present at a saturating level) [Thackray 2008b]; 35.4 s-1 for L-tryptophan [Thackray 2008b]; 37.3 s-1 for 6-fluoro-DL-tryptophan (O2 not present at a saturating level) [Thackray 2008b]; 41 s-1 for 6-methyl-DL-tryptophan (O2 not present at a saturating level) [Thackray 2008b]
Function in Xanthomonas campestris: Xanthomonas campestris TDO shows an H-bond between T254 and the ammonium group of the substrate is present in the L-Trp-bound enzyme, but not in the D-Trp bound enzyme, molecular dynamics simulation studies. T254 controls the substrate stereoselectivity of the enzyme by modulating the H-bonding interaction between the NH3-group and epoxide oxygen of the ferryl/indole 2,3-epoxide intermediate of the enzyme, and regulating the dynamics of two active site loops, loop250-260 and loop117-130, critical for substrate-binding, O2 and L-trp both are bound in the active site [Capece 2011]
Variants in Xanthomonas campestris: H55A (kcat for L-Trp is 6.8fold lower than wild-type enzyme, KM-value is 1.7fold higher than wild-type value) [Forouhar 2007]; H55A (active site, tryptophan binding) [Thackray 2008b]; H55S (active site, tryptophan binding) [Thackray 2008b]; T254A (ternary complex molecular simulations. The mutation causes the opening of the loop 250-260 to loop 117-130, leading to a more dynamic and open distal pocket, accounting for the much lower substrate affinity (i.e. higher Km). On the other hand, the simulation data of the ferryl/L-indole 2,3-epoxide intermediate indicate that the T254A mutation also results in the opening of the loop 250-260 to loop 117-130. It leads to local reorganization of the H-bonding interactions surrounding the NH3+ group of the substrate, resulting in an open conformation, in which the H-bond between the NH3+ and the epoxide is temporarily lost) [Capece 2011]
Subunits in Xanthomonas campestris: homotetramer [Thackray 2008a, Thackray 2008b]; tetramer [Rafice 2009]
Molecular weight in Xanthomonas campestris: 120000 Da (about 120000 Da in prokaryotes) [Rafice 2009]
Crystal structure in Xanthomonas campestris: sitting-drop vapor diffusion method, crystal structures at up to 1.6-A resolution of the active, reduced (Fe(II)) enzyme in a binary complex with the substrate L-Trp or 6-fluoro-Trp [Forouhar 2007]; hanging drop vapor diffusion, 18°C, PEG 1000 [Thackray 2008b]
Cloning in Xanthomonas campestris: full-length enzyme is cloned into a pET-21d derivative, with a C-terminal hexahistidine tag, and overexpressed at 17°C in Escherichia coli BL21(DE3) pMGK cells [Forouhar 2007]; expressed in Escherichia coli [Rafice 2009, Davydov 2010]; hexahistidine tag, expressed in Escherichia coli BL21 [Thackray 2008b]
Purification in Xanthomonas campestris: nickel-affinity and gel filtration chromatography [Thackray 2008b]
Names used in Xanthomonas campestris: TDO [Forouhar 2007, Chung 2010, Davydov 2010, Capece 2010, Capece 2011]; tryptophan 2,3-dioxygenase [Chauhan 2008, Thackray 2008a, Rafice 2009, Thackray 2008b]; tryptophan dioxygenase [Capece 2011]

Protein in Delftia acidovorans: studied in [Feigelson 1974, Brady 1973, Diamond 1973, Brady 1972, Poillon 1969]; tryptophan 2,3-dioxygenase [Uchida 1983]
Natural substrates and products in Delftia acidovorans: L-Trp + O2 -> L-formylkynurenine (regulation of enzyme activity) [Feigelson 1974]
Substrates and products in Delftia acidovorans: DL-6-fluorotryptophan + O2 -> ? [Feigelson 1974]; L-Trp + O2 -> L-formylkynurenine [Feigelson 1974, Uchida 1983, Brady 1973, Diamond 1973, Brady 1972, Poillon 1969]; no activity with D-Trp [Feigelson 1974]
Cofactors in Delftia acidovorans: heme (enzyme contains two heme moieties) [Feigelson 1974]; heme (the ferric form of the enzyme shows magnetic CD spectra ascribable to a high spin protohemoprotein at neutral pH) [Uchida 1983]; heme [Brady 1972]; heme (1.12 mol of heme per mol of enzyme) [Poillon 1969]
Metals and ions in Delftia acidovorans: copper (enzyme contains 2 copper moieties) [Feigelson 1974]; Cd2+ (0.007-0.1 mM, maximal stimulation at 0.007 mM) [Diamond 1973]; copper (contains 2 gatom of copper per mol of enzyme) [Brady 1972]; copper (0.33 mol per mol of enzyme) [Poillon 1969]
Activators (+) in Delftia acidovorans: aerobically photoactivation as well as anaerobically by light of wavelength less than 360 nm, the substrate, L-Trp must be present for photoactivation to proceed, 6-fluorotryptophan can mediate photoactivation [Brady 1973]
Inhibitors (-) in Delftia acidovorans: DL-4-fluorotryptophan [Feigelson 1974]; DL-4-methyltryptophan [Feigelson 1974]; DL-5-fluorotryptophan [Feigelson 1974]; DL-5-Methyltryptophan [Feigelson 1974]; indole [Feigelson 1974]; Indolepropionic acid [Feigelson 1974]; L-5-hydroxytryptophan [Feigelson 1974]; no inhibition by D-5-hydroxytryptophan [Feigelson 1974]; tryptamine [Feigelson 1974]; Cd2+ (0.5-1.0 mM, non-competitive) [Diamond 1973]; Bathocuproinesulfonate (competitive with respect to L-Trp and noncompetitive with respect to O2) [Brady 1972]; diethyldithiocarbamate [Brady 1972]
Ki in Delftia acidovorans: 0.001 mM for L-5-hydroxytryptophan [Feigelson 1974]; 0.08 mM for Indolepropionic acid [Feigelson 1974]; 0.1 mM for tryptamine [Feigelson 1974]; 0.21 mM for Indolepropionic acid [Feigelson 1974]; 0.39 mM for DL-5-fluorotryptophan [Feigelson 1974]; 0.55 mM for DL-5-Methyltryptophan [Feigelson 1974]; 0.67 mM for DL-4-methyltryptophan [Feigelson 1974]; 1 mM for DL-4-fluorotryptophan [Feigelson 1974]; 1.8 mM for tryptamine [Feigelson 1974]; 2.7 mM for indole [Feigelson 1974]; 0.031 mM for Bathocuproinesulfonate [Brady 1972]
KM in Delftia acidovorans: 0.038 mM for O2 (pH 7.0) [Feigelson 1974]; 0.3 mM for L-Trp (pH 7.0) [Feigelson 1974]; 7.7 mM for L-Trp (activated by 0.033 mM Cd2+) [Diamond 1973]; 14.2 mM for L-Trp [Diamond 1973]
kcat in Delftia acidovorans: 2070 per min, formylkynurenine formed [Feigelson 1974]
Specific activity in Delftia acidovorans: 17 µmol/min/mg [Feigelson 1974]; 21.2 µmol/min/mg [Poillon 1969]
Subunits in Delftia acidovorans: tetramer (4 * 31000, SDS-PAGE) [Feigelson 1974]
Molecular weight in Delftia acidovorans: 31000 Da (4 * 31000, SDS-PAGE) [Feigelson 1974]; 122000 Da (gel filtration, sucrose density gradient centrifugation, equilibrium sedimentation) [Feigelson 1974]; 118000 Da (high speed equilibrium sedimentation) [Poillon 1969]; 123000 Da (low speed equilibrium sedimentation) [Poillon 1969]
Storage in Delftia acidovorans: pH 7.0, anaerobically stored in 0.1 M potassium phosphate buffer containing L-Trp, quite stable [Feigelson 1974]

Protein in Brevibacillus brevis: studied in [Matsumura 1984]
Substrates and products in Brevibacillus brevis: DL-5-fluoro-methyltryptophan + O2 -> ? (35% of the activity with L-Trp) [Matsumura 1984]; DL-5-methyltryptophan + O2 -> ? (90% of the activity with L-Trp) [Matsumura 1984]; DL-6-fluorotryptophan + O2 -> ? (90% of the activity with L-Trp) [Matsumura 1984]; DL-6-methyltryptophan -> ? (98% of the activity with L-Trp) [Matsumura 1984]; L-Trp + O2 -> L-formylkynurenine [Matsumura 1984]
Cofactors in Brevibacillus brevis: heme (contains 1 mol or more of heme per mol of enzyme) [Matsumura 1984]
Inhibitors (-) in Brevibacillus brevis: CN- (0.4 mM, 86% inhibition) [Matsumura 1984]; CO (20% with 80% air, 78% inhibition) [Matsumura 1984]; D-Trp (no inhibition) [Matsumura 1984]; DL-5-hydroxytryptophan (1 mM, 55% inhibition) [Matsumura 1984]; indole (1 mM, 44% inhibition) [Matsumura 1984]; Indolepropionic acid (1 mM, 31% inhibition) [Matsumura 1984]; K3Fe(CN)6 (1 mM, complete inhibition) [Matsumura 1984]; N3- (2 mM, 22% inhibition) [Matsumura 1984]; NH2OH (2 mM, 54% inhibition) [Matsumura 1984]; tryptamine (1 mM, 23% inhibition) [Matsumura 1984]
KM in Brevibacillus brevis: 0.044 mM for O2 [Matsumura 1984]
Specific activity in Brevibacillus brevis: 3.85 µmol/min/mg [Matsumura 1984]
Subunits in Brevibacillus brevis: tetramer (4 * 27000, SDS-PAGE) [Matsumura 1984]
Molecular weight in Brevibacillus brevis: 27000 Da (4 * 27000, SDS-PAGE) [Matsumura 1984]
pH optimum in Brevibacillus brevis: 7.5 [Matsumura 1984]
Temperature optimum in Brevibacillus brevis: 55 °C [Matsumura 1984]
Thermal stability in Brevibacillus brevis: L-Trp stabilizes against heat inactivation [Matsumura 1984]; 70 °C (30 min, stable in presence of 5 mM L-Trp) [Matsumura 1984]; 75 °C (30 min, about 5% loss of activity in presence of 5 mM L-Trp) [Matsumura 1984]; 80 °C (30 min, about 35% loss of activity in presence of 5 mM L-Trp) [Matsumura 1984]; 85 °C (30 min, complete loss of activity in presence of 5 mM L-Trp) [Matsumura 1984]
Stability in Brevibacillus brevis: guanidine hydrochloride, 30°C, 30 min, about 15% loss of activity at 0.5 M, about 30% loss of activity at 1 mM, about 60% loss of activity at 2 M, complete loss of activity at 3 mM [Matsumura 1984]; urea, 30°C, 30 min, stable at 2.5 M, about 30% loss of activity at 5.0 M, about 60% loss of activity at 7.5 M [Matsumura 1984]

Protein in Cupriavidus metallidurans: studied in [Zhang 2007, Thackray 2008a, Rafice 2009, Gupta 2010, Reniers 2011, Fu 2011]
Natural substrates and products in Cupriavidus metallidurans: L-tryptophan + O2 => N-formyl-L-kynurenine (the enzyme is involved in tryptophan catabolism and in quinolinate biosynthesis) [Zhang 2007]; L-tryptophan + O2 -> N-formyl-L-kynurenine [Gupta 2010, Reniers 2011, Fu 2011]
Substrates and products in Cupriavidus metallidurans: L-tryptophan + O2 => N-formyl-L-kynurenine [Zhang 2007]; L-tryptophan + O2 -> N-formylkynurenine [Thackray 2008a, Rafice 2009]
Cofactors in Cupriavidus metallidurans: heme [Zhang 2007, Thackray 2008a, Rafice 2009, Gupta 2010]
Metals and ions in Cupriavidus metallidurans: Fe2+ (required, hydrogen peroxide-triggered enzyme reactivation from the resting ferric oxidation state to the catalytically active ferrous form, modeling, overviews) [Fu 2011]
Activators (+) in Cupriavidus metallidurans: H2O2 (hydrogen peroxide-triggered enzyme reactivation from the resting ferric oxidation state to the catalytically active ferrous form, modeling, overview) [Fu 2011]
Inhibitors (-) in Cupriavidus metallidurans: 3-methyl-8-(4,4,4-trifluorobutoxy)-5H-indeno[1,2-c]pyridazin-5-one (31% inhibition at 0.025 mM) [Reniers 2011]; 3-methyl-8-[(3-methylbenzyl)oxy]-5H-indeno[1,2-c]pyridazin-5-one (66% inhibition at 0.025 mM) [Reniers 2011]; 8-(4,4,4-trifluorobutoxy)-3-[3-(trifluoromethyl)phenyl]-5H-indeno[1,2-c]pyridazin-5-one (20% inhibition at 0.025 mM) [Reniers 2011]; 8-(benzyloxy)-3-[3-(trifluoromethyl)phenyl]-5H-indeno[1,2-c]pyridazin-5-one [Reniers 2011]; 8-methoxy-3-[3-(trifluoromethyl)phenyl]-5H-indeno[1,2-c]pyridazin-5-one (18% inhibition at 0.025 mM) [Reniers 2011]; 8-[(3-chlorobenzyl)oxy]-3-methyl-5H-indeno[1,2-c]pyridazin-5-one (19% inhibition at 0.025 mM) [Reniers 2011]; synthesis and inhibition study of tryptophan 2,3-dioxygenase with 3,8-substituted 5H-indeno[1,2-c]pyridazin-5-one derivatives, overview. No inhibition by 7b [Reniers 2011]
Function in Cupriavidus metallidurans: metabolism (tryptophan 2,3-dioxygenase is an essential enzyme in the pathway of NAD biosynthesis) [Gupta 2010]
Subunits in Cupriavidus metallidurans: homotetramer [Thackray 2008a]; tetramer [Rafice 2009]; homotetramer (x-ray crystallography) [Gupta 2010]
Molecular weight in Cupriavidus metallidurans: 120000 Da (about 120000 Da in prokaryotes) [Rafice 2009]
pH optimum in Cupriavidus metallidurans: 7.4 (assay at) [Fu 2011]
Temperature optimum in Cupriavidus metallidurans: 25 °C (assay at) [Fu 2011]
Crystal structure in Cupriavidus metallidurans: vapour-diffusion method, structure of the enzyme with cofactor heme bound in the active site, 2.4 A resolution [Zhang 2007]
Cloning in Cupriavidus metallidurans: expressed in Escherichia coli [Rafice 2009, Gupta 2010]; expression of recombinant His-tagged enzyme [Fu 2011]
Purification in Cupriavidus metallidurans: Superdex 200 gel filtration [Gupta 2010]; recombinant His-tagged enzyme by nickel affinity chromatography and gel filtration [Fu 2011]
Names used in Cupriavidus metallidurans: TDO [Zhang 2007, Gupta 2010, Reniers 2011, Fu 2011]; tryptophan 2,3-dioxygenase [Thackray 2008a, Rafice 2009]; tryptophan dioxygenase [Fu 2011]

Protein in Meriones unguiculatus: studied in [Badawy 1979]; indoleamine 2,3-dioxygenase [Dang 2000]
Natural substrates and products in Meriones unguiculatus: D-tryptophan + O2 -> N-formyl-D-kynurenine [Dang 2000]; L-Trp + O2 -> L-formylkynurenine (indoleamine 2,3-dioxygenase and tryptophan 2,3-dioxygenase catalyze the rate-limiting step in the kynurenine pathway from Trp to quinolinic acid) [Dang 2000]; L-tryptophan + O2 -> N-formyl-L-kynurenine (no activity with oxygen concentrations below 0.1 mM, maximum activity at 1.15 mM oxygen) [Dang 2000]; L-tryptophan + O2- -> N-formyl-L-kynurenine [Dang 2000]
Substrates and products in Meriones unguiculatus: L-Trp + O2 -> L-formylkynurenine [Badawy 1979]; L-Trp + O2 -> L-formylkynurenine (indoleamine 2,3-dioxygenase has almost no detectable activity at or below 0.1 mM oxygen and maximum activity at about 1.15 mM) [Dang 2000]
Cofactors in Meriones unguiculatus: heme (enzyme contains heme) [Badawy 1979]
Activators (+) in Meriones unguiculatus: hyperbaric oxygen [Dang 2000]; O2- [Dang 2000]
KM in Meriones unguiculatus: 2.8 mM for O2 (indoleamine 2,3-dioxygenase) [Dang 2000]; 2.8 mM for oxygen (pH 6.5, 37°C) [Dang 2000]
Specific activity in Meriones unguiculatus: 0.011 µmol/min/mg (brain, in air, 50 mM potassium phosphate buffer, pH 6.5, 0.025 mM methylene blue, 20 mM ascorbate, 0.05 mM catalase, 0.4 mM L-tryptophan, 37°C) [Dang 2000]; 0.014 µmol/min/mg (brain, in 1.2 atm oxygen, 50 mM potassium phosphate buffer, pH 6.5, 0.025 mM methylene blue, 20 mM ascorbate, 0.05 mM catalase, 0.4 mM L-tryptophan, 37°C) [Dang 2000]; 0.07 µmol/min/mg (brain, in 5.2 atm oxygen, 50 mM potassium phosphate buffer, pH 6.5, 0.025 mM methylene blue, 20 mM ascorbate, 0.05 mM catalase, 0.4 mM L-tryptophan, 37°C) [Dang 2000]; 0.198 µmol/min/mg (lung, in air, 50 mM potassium phosphate buffer, pH 6.5, 0.025 mM methylene blue, 20 mM ascorbate, 0.05 mM catalase, 0.4 mM L-tryptophan, 37°C) [Dang 2000]; 0.873 µmol/min/mg (lung, in 5.2 atm oxygen, 50 mM potassium phosphate buffer, pH 6.5, 0.025 mM methylene blue, 20 mM ascorbate, 0.05 mM catalase, 0.4 mM L-tryptophan, 37°C) [Dang 2000]; 0.905 µmol/min/mg (lung, in 1.2 atm oxygen, 50 mM potassium phosphate buffer, pH 6.5, 0.025 mM methylene blue, 20 mM ascorbate, 0.05 mM catalase, 0.4 mM L-tryptophan, 37°C) [Dang 2000]
Source tissue in Meriones unguiculatus: brain [Dang 2000]; brain (indoleamine 2,3-dioxygenase) [Dang 2000]; lung [Dang 2000]; lung (indoleamine 2,3-dioxygenase) [Dang 2000]
Purification in Meriones unguiculatus: tissues thawed at room temperature, homogenized in 0.14 M potassium chloride plus 20 mM potassium phosphate, pH 7.0 [Dang 2000]
Application in Meriones unguiculatus: medicine (rate-limiting enzyme in kynurenine pathway) [Dang 2000]

Protein in Blepharisma stoltei: A0A286T905, A0A286TA52 [Yuasa 2018]
Natural substrates and products in Blepharisma stoltei: L-tryptophan + O2 -> N-formyl-L-kynurenine [Yuasa 2018]
Substrates and products in Blepharisma stoltei: L-tryptophan + O2 -> N-formyl-L-kynurenine (Glu132 in Blepharisma IDO-III is crucial for its high affinity for L-Trp. No activity with 5-hydroxy-L-tryptophan) [Yuasa 2018]; L-tryptophan + O2 -> N-formyl-L-kynurenine (no activity with 5-hydroxy-L-tryptophan) [Yuasa 2018]
Cofactors in Blepharisma stoltei: heme (heme-containing enzyme) [Yuasa 2018]
KM in Blepharisma stoltei: 0.589 mM for L-tryptophan (pH 8.0, temperature not specified in the publication, wild-type enzyme) [Yuasa 2018]; 0.622 mM for L-tryptophan (pH 8.0, temperature not specified in the publication, mutant enzyme N127T) [Yuasa 2018]; 2.85 mM for L-tryptophan (pH 8.0, temperature not specified in the publication, mutant enzyme H127E) [Yuasa 2018]; 13.6 mM for L-tryptophan (pH 8.0, temperature not specified in the publication, wild-type enzyme) [Yuasa 2018]
kcat in Blepharisma stoltei: 0.62 s-1 for L-tryptophan (pH 8.0, temperature not specified in the publication, mutant enzyme H127E) [Yuasa 2018]; 1.47 s-1 for L-tryptophan (pH 8.0, temperature not specified in the publication, wild-type enzyme) [Yuasa 2018]; 3.9 s-1 for L-tryptophan (pH 8.0, temperature not specified in the publication, mutant enzyme N127T) [Yuasa 2018]; 6.03 s-1 for L-tryptophan (pH 8.0, temperature not specified in the publication, mutant enzyme E132H) [Yuasa 2018]; 6.5 s-1 for L-tryptophan (pH 8.0, temperature not specified in the publication, wild-type enzyme) [Yuasa 2018]
kcat/KM in Blepharisma stoltei: 0.108 mM-1 s-1 for L-tryptophan (pH 8.0, temperature not specified in the publication, wild-type enzyme) [Yuasa 2018]; 0.98 mM-1 s-1 for L-tryptophan (pH 8.0, temperature not specified in the publication, mutant enzyme E132H) [Yuasa 2018]; 6.3 mM-1 s-1 for L-tryptophan (pH 8.0, temperature not specified in the publication, mutant enzyme N127T) [Yuasa 2018]; 11 mM-1 s-1 for L-tryptophan (pH 8.0, temperature not specified in the publication, wild-type enzyme) [Yuasa 2018]; 215 mM-1 s-1 for L-tryptophan (pH 8.0, temperature not specified in the publication, mutant enzyme H127E) [Yuasa 2018]
Cloning in Blepharisma stoltei: expression in the Escherichia coli KRX strain [Yuasa 2018]
Names used in Blepharisma stoltei: IDO-I [Yuasa 2018]; IDO-II [Yuasa 2018]; IDO-III [Yuasa 2018]; IDO-IV [Yuasa 2018]

Protein in Drosophila melanogaster: v (P20351) (definite classification as EC 1.13.11.11 based on protein sequence) [Serles 1990]; studied in [Rafice 2009]; v (P20351) [Huang 2013]
Reaction and mechanism in Drosophila melanogaster: L-tryptophan + O2 = N-formyl-L-kynurenine (substrate recognition and catalytic mechanism, overview) [Huang 2013]
Natural substrates and products in Drosophila melanogaster: L-Trp + O2 -> L-formylkynurenine (during larval life the enzyme controls the level of potentially harmful free Trp in the hemolymph by converting it to kynurenine, and during adult development the enzyme catalyzes the first step of brown eye pigment biosynthesis) [Serles 1990]; L-tryptophan + O2 -> N-formyl-L-kynurenine [Huang 2013]
Substrates and products in Drosophila melanogaster: L-tryptophan + O2 -> N-formylkynurenine [Rafice 2009]; L-tryptophan + O2 -> N-formyl-L-kynurenine (enzyme shows induced-fit mechanism to bind L-Trp, two conserved but flexible loops undergo conformational changes, converting the active site from an open conformation to a closed conformation, key residues involved in recognition and binding of the heme and the substrate, Molecular modeling and dynamics simulation, overview) [Huang 2013]
Cofactors in Drosophila melanogaster: heme [Rafice 2009]; heme (DmTDO contains two major insertion sequences: one forms part of the heme-binding site and the other forms a large portion of the small domain, bindig structure, overview) [Huang 2013]
Metals and ions in Drosophila melanogaster: Fe2+ (heme-scontaining enzyme) [Huang 2013]
Function in Drosophila melanogaster: metabolism (tryptophan 2,3-dioxygenase catalyzes the oxidative cleavage of the indole ring of L-tryptophan to N-formylkynurenine in the kynurenine pathway) [Huang 2013]
Subunits in Drosophila melanogaster: tetramer [Rafice 2009]; tetramer (the enzme consists of an N-terminal segment, a large domain and a small domain, and assumes a tetrameric architecture. DmTDO contains two major insertion sequences: one forms part of the heme-binding site and the other forms a large portion of the small domain) [Huang 2013]
Molecular weight in Drosophila melanogaster: 190000 Da (about 190000 Da in eukaryotes) [Rafice 2009]
Crystal structure in Drosophila melanogaster: purified His6-tagged recombinant enzyme in complex with heme, hanging drop vapor diffusion method, mixing of 20 mg/ml protein in 20 mM Tris, pH 8.0, and 200 mM NaCl, with reservoir solution containing 0.1 M HEPES, pH 7.0, and 1.1 M sodium malonate, at equal volumes, 20°C, X-ray diffraction structure determination and analysis at 2.7 A resolution [Huang 2013]
Cloning in Drosophila melanogaster: expression of His6-tagged TDO in Escherichia coli strain BL21 (DE3) [Huang 2013]
Purification in Drosophila melanogaster: recombinant His6-tagged TDO from Escherichia coli strain BL21 (DE3) by nickel affinity chromatography and gel filtration to homogeneity [Huang 2013]
Application in Drosophila melanogaster: medicine (tryptophan 2,3-dioxygenase is considered as a drug target for cancer immunotherapy) [Huang 2013]
Names used in Drosophila melanogaster: CG5163 [Serles 1990]; Vermilion protein [Serles 1990]; tryptophan 2,3-dioxygenase [Rafice 2009]; TDO [Huang 2013]

References:
[Badawy 1979] Badawy, A.A. Central role of tryptophan pyrrolase in haem metabolism (1979), Biochem. Soc. Trans., 7, 575-583.
[Feigelson 1974] Feigelson, P.; Brady, F.O. Heme-containing dioxygenases (1974), Mol. Mech. Oxygen Activ. (Hayaishi, O., ed.) Academic Press, New York, , 87-133.
[Matsumura 1984] Matsumura, M.; Osada, K.; Aiba, S. L-Tryptophan 2,3-dioxygenase of a moderate thermophile, Bacillus brevis. Purification, properties and a substrate-mediated stabilization of the quaternary structure (1984), Biochim. Biophys. Acta, 786, 9-17.
[Uchida 1983] Uchida, K.; Shimizu, T.; Makino, R.; Sakaguchi, K.; Iizuka, T.; Ishimura, Y. Magnetic and natural circular dichroism of L-tryptophan 2,3-dioxygenases and indoleamine 2,3-dioxygenase. I. Spectra of ferric and ferrous high spin forms (1983), J. Biol. Chem., 258, 2519-2525.
[Dang 2000] Dang, Y.; Dale, W.E.; Brown, O.R. Comparative effects of oxygen on indoleamine 2,3-dioxygenase and tryptophan 2,3-dioxygenase of the kynurenine pathway (2000), Free Radic. Biol. Med., 28, 615-624.
[Brady 1973] Brady, F.O.; Feigelson, P. Photoactivation of pseudomonad L-tryptophan oxygenase by electron ejection from its substrate, L-tryptophan (1973), Arch. Biochem. Biophys., 156, 745-750.
[Diamond 1973] Diamond, E.M.; Jedeikin, A.; Kench, J.E. Purification of tryptophan oxygenase and its interaction with cadmium (1973), Biochem. Biophys. Res. Commun., 52, 679-686.
[Brady 1972] Brady, F.O.; Monaco, M.E.; Forman, H.J.; Schutz, G.; Feigelson, P. On the role of copper in activation of and catalysis by tryptophan-2,3-dioxygenase (1972), J. Biol. Chem., 247, 7915-7922.
[Poillon 1969] Poillon, W.N.; Maeno, H.; Koike, K.; Feigelson, P. Tryptophan oxygenase of Pseudomonas acidovorans. Purification, composition, and subunit structure (1969), J. Biol. Chem., 244, 3447-3456.
[Serles 1990] Serles, L.L.; Ruth, R.S.; Pret, A.M.; Fridell, R.A.; Ali, A.J. Structure and transcription of the Drosophila melanogaster vermillion gene and several mutant alleles (1990), Mol. Cell. Biol., 10, 1423-1431.
[Zhang 2007] Zhang, Y.; Kang, S.A.; Mukherjee, T.; Bale, S.; Crane, B.R.; Begley, T.P.; Ealick, S.E. Crystal structure and mechanism of tryptophan 2,3-dioxygenase, a heme enzyme involved in tryptophan catabolism and in quinolinate biosynthesis (2007), Biochemistry, 46, 145-155.
[Forouhar 2007] Forouhar, F.; Anderson, J.L.; Mowat, C.G.; Vorobiev, S.M.; Hussain, A.; Abashidze, M.; Bruckmann, C.; Thackray, S.J.; Seetharaman, J.; Tucker, T.; Xiao, R.; Ma, L.C.; Zhao, L.; Acton, T.B.; Montelione, G.T.; Chapman, S.K.; Tong, L. Molecular insights into substrate recognition and catalysis by tryptophan 2,3-dioxygenase (2007), Proc. Natl. Acad. Sci. USA, 104, 473-478.
[Chauhan 2008] Chauhan, N.; Basran, J.; Efimov, I.; Svistunenko, D.A.; Seward, H.E.; Moody, P.C.; Raven, E.L. The role of serine 167 in human indoleamine 2,3-dioxygenase: a comparison with tryptophan 2,3-dioxygenase (2008), Biochemistry, 47, 4761-4769.
[Thackray 2008a] Thackray, S.J.; Mowat, C.G.; Chapman, S.K. Exploring the mechanism of tryptophan 2,3-dioxygenase (2008), Biochem. Soc. Trans., 36, 1120-1123.
[Rafice 2009] Rafice, S.A.; Chauhan, N.; Efimov, I.; Basran, J.; Raven, E.L. Oxidation of L-tryptophan in biology: a comparison between tryptophan 2,3-dioxygenase and indoleamine 2,3-dioxygenase (2009), Biochem. Soc. Trans., 37, 408-412.
[Thackray 2008b] Thackray, S.J.; Bruckmann, C.; Anderson, J.L.; Campbell, L.P.; Xiao, R.; Zhao, L.; Mowat, C.G.; Forouhar, F.; Tong, L.; Chapman, S.K. Histidine 55 of tryptophan 2,3-dioxygenase is not an active site base but regulates catalysis by controlling substrate binding (2008), Biochemistry, 47, 10677-10684.
[Gupta 2010] Gupta, R.; Fu, R.; Liu, A.; Hendrich, M.P. EPR and Moessbauer spectroscopy show inequivalent hemes in tryptophan dioxygenase (2010), J. Am. Chem. Soc., 132, 1098-1109.
[Chung 2010] Chung, L.W.; Li, X.; Sugimoto, H.; Shiro, Y.; Morokuma, K. ONIOM study on a missing piece in our understanding of heme chemistry: bacterial tryptophan 2,3-dioxygenase with dual oxidants (2010), J. Am. Chem. Soc., 132, 11993-12005.
[Davydov 2010] Davydov, R.M.; Chauhan, N.; Thackray, S.J.; Anderson, J.L.; Papadopoulou, N.D.; Mowat, C.G.; Chapman, S.K.; Raven, E.L.; Hoffman, B.M. Probing the ternary complexes of indoleamine and tryptophan 2,3-dioxygenases by cryoreduction EPR and ENDOR spectroscopy (2010), J. Am. Chem. Soc., 132, 5494-5500.
[Capece 2010] Capece, L.; Arrar, M.; Roitberg, A.E.; Yeh, S.R.; Marti, M.A.; Estrin, D.A. Substrate stereo-specificity in tryptophan dioxygenase and indoleamine 2,3-dioxygenase (2010), Proteins, 78, 2961-2972.
[Capece 2011] Capece, L.; Lewis-Ballester, A.; Marti, M.A.; Estrin, D.A.; Yeh, S.R. Molecular basis for the substrate stereoselectivity in tryptophan dioxygenase (2011), Biochemistry, 50, 10910-10918.
[Reniers 2011] Reniers, J.; Meinguet, C.; Moineaux, L.; Masereel, B.; Vincent, S.P.; Frederick, R.; Wouters, J. Synthesis and inhibition study of monoamine oxidase, indoleamine 2,3-dioxygenase and tryptophan 2,3-dioxygenase by 3,8-substituted 5H-indeno[1,2-c]pyridazin-5-one derivatives (2011), Eur. J. Med. Chem., 46, 6104-6111.
[Fu 2011] Fu, R.; Gupta, R.; Geng, J.; Dornevil, K.; Wang, S.; Zhang, Y.; Hendrich, M.P.; Liu, A. Enzyme reactivation by hydrogen peroxide in heme-based tryptophan dioxygenase (2011), J. Biol. Chem., 286, 26541-26554.
[Huang 2013] Huang, W.; Gong, Z.; Li, J.; Ding, J. Crystal structure of Drosophila melanogaster tryptophan 2,3-dioxygenase reveals insights into substrate recognition and catalytic mechanism (2013), J. Struct. Biol., 181, 291-299.
[Yuasa 2018] Yuasa, H.; Sugiura, M.; Harumoto, T. A single amino acid residue regulates the substrate affinity and specificity of indoleamine 2,3-dioxygenase (2018), Arch. Biochem. Biophys., 640, 1-9 .